Automatic matches of the figure's words to Homo sapiens gene names (unchecked): HMGB1, TLR2, TLR4

Caption: (A) Inhibitors of HMGB1 protein. Extracellular HMGB1 can be blocked by administration of anti-HMGB1 antibodies (binds to HMGB1), HMGB1 box A (antagonizes the B box functional activity of HMGB1), and glycyrrhizin (binds to HMGB1). (B) Targeting receptors. Soluble RAGE (sRAGE) acts as a decoy to block HMGB1-RAGE signaling pathway. (C) Inhibition of HMGB1 secretion. The secretion of HMGB1 can be inhibited by ethyl pyruvate, glycyrrhizin and other agents (such as quercetin and nicotine).
Paper: The dual role and therapeutic potential of high-mobility group box 1 in cancer. Si-Jia He, et al. Oncotarget. 2017 Sep 8;8(38):64534-64550. PMC5610024, Figure 4
Pathway figure: The dual role and therapeutic potential of high-mobility group box 1 in cancer
